Text mining of the figure suggests these Homo sapiens genes: HOTAIRM1, ULK1, DRAM2, E2F1

Caption: The regulatory network of HOTAIRM1 involved in the autophagy pathway and the degradation of PML-RARA
Paper: The lncRNA HOTAIRM1 regulates the degradation of PML-RARA oncoprotein and myeloid cell differentiation by enhancing the autophagy pathway. Zhen-Hua Chen, et al. Cell Death Differ. 2017 Feb;24(2):212-224. PMC5299705, F7
Pathway figure: The regulatory network of HOTAIRM1 involved in the autophagy pathway and the degradation of PML-RARA
